ZDB-PUB-190214-4 PI chanels
Organism: Danio rerio
Type: Gene Ontology causal activity model

Activities:
1. monoatomic ion channel activity, enabled by tpte [PMID 30755645]

Gene products: tpte